hsa-miR-6715a-3p
Homo sapiens, miRTarBase

Content: experimentally tested microRNA to target interactions; genes are those of the organism named

Weak evidence from HITS-CLIP, PMID 19536157 (9):
CNOT6, CRAMP1, DNAJC9, GEMIN4, IGF2R, KSR2, NPAS1, RPL10A, UBN2

Weak evidence from HITS-CLIP, PMID 21572407 (1):
- TRA2B (transformer 2 beta homolog)

Weak evidence from HITS-CLIP, PMID 23313552 (5):
ZBTB10, PER2, TPM3, MAL2, SLC5A3

Weak evidence from HITS-CLIP, PMID 23824327 (14):
ARL4C, CAPRIN1, CIMIP2B, CPA4, EFNA5, ELK4, KLHL42, MFSD6, MKX, PAIP2B, PDE7B, PTGDR2, WNT9A, ZWINT

Weak evidence from HITS-CLIP, PMID 27418678 (1):
LZTFL1

Weak evidence from PAR-CLIP, PMID 20371350 (2):
- CPNE5 (copine 5)
- NACA2 (nascent polypeptide associated complex subunit alpha 2)

Weak evidence from PAR-CLIP, PMID 21572407 (6):
RAP1A ZNF264 MOSMO TGFBR3 FOXO1 SMAD4

Weak evidence from PAR-CLIP, PMID 22012620 (11):
ANP32E, CILK1, CLPB, DEPDC1, FAR2, KLF2, LRRC8A, NCAPD3, PLEKHM2, RLIM, SNRNP48

Weak evidence from PAR-CLIP, PMID 22100165 (2):
LRRC58, TRIOBP

Weak evidence from PAR-CLIP, PMID 22291592 (1):
- RPP25L (ribonuclease P/MRP subunit p25 like)

Weak evidence from PAR-CLIP, PMID 23446348 (4):
- DTX4 (deltex E3 ubiquitin ligase 4)
- KIF6 (kinesin family member 6)
- KCNMB1 (potassium calcium-activated channel subfamily M regulatory beta subunit 1)
- MARCHF9 (membrane associated ring-CH-type finger 9)

Weak evidence from PAR-CLIP, PMID 23592263 (5):
- KPNA2 (karyopherin subunit alpha 2)
- BRPF1 (bromodomain and PHD finger containing 1)
- RAD21 (RAD21 cohesin complex component)
- EDEM1 (ER degradation enhancing alpha-mannosidase like protein 1)
- SRSF1 (serine and arginine rich splicing factor 1)

Weak evidence from PAR-CLIP, PMID 23708386 (4):
- MUC20 (mucin 20, cell surface associated)
- SPRY3 (sprouty RTK signaling antagonist 3)
- SOS1 (SOS Ras/Rac guanine nucleotide exchange factor 1)
- CHST12 (carbohydrate sulfotransferase 12)

Weak evidence from PAR-CLIP, PMID 24398324 (1):
- BTG2 (BTG anti-proliferation factor 2)

Weak evidence from PAR-CLIP, PMID 26701625 (4):
- ZMIZ1 (zinc finger MIZ-type containing 1)
- SF1 (splicing factor 1)
- GCM1 (GCM transcription factor 1)
- HYCC1 (hyccin PI4KA lipid kinase complex subunit 1)

Weak evidence from PAR-CLIP, PMID 27292025 (10):
- ARHGEF39 (Rho guanine nucleotide exchange factor 39)
- FBXO21 (F-box protein 21)
- GIGYF1 (GRB10 interacting GYF protein 1)
- GTF3C4 (general transcription factor IIIC subunit 4)
- P2RY10 (P2Y receptor family member 10)
- POLDIP2 (DNA polymerase delta interacting protein 2)
- RNF11 (ring finger protein 11)
- SLC24A4 (solute carrier family 24 member 4)
- SLC27A4 (solute carrier family 27 member 4)
- TOR1B (torsin family 1 member B)
